OptFlux repository model iCyn731: alpha-Linolenic acid metabolism
Organism: an organism that the file does not name
9 reactions and 3 genes.
The model file names no subsystems; reactions are grouped by the subsystem or pathway that their identifiers have in BiGG, VMH, KEGG or MetaCyc, so a group may be only a fragment of its pathway.

- Acetyl-CoA + OPC6-CoA <-> CoA + 3-Oxo-OPC8-CoA in the cytosol. rxn07681 (EC 2.3.1.16), encoded by Cyan7425_3064 or Cyan7425_4054.
- NAD + 3-Hydroxy-OPC8-CoA <-> NADH + H+ + 3-Oxo-OPC8-CoA in the cytosol. rxn07680 (EC 1.1.1.35), encoded by Cyan7425_3065.
- Acetyl-CoA + OPC4-CoA <-> CoA + 3-Oxo-OPC6-CoA in the cytosol. rxn07685 (EC 2.3.1.16), encoded by Cyan7425_3064 or Cyan7425_4054.
- NAD + 3-Hydroxy-OPC6-CoA <-> NADH + H+ + 3-Oxo-OPC6-CoA in the cytosol. rxn07684 (EC 1.1.1.35), encoded by Cyan7425_3065.
- Acetyl-CoA + (+)-7-Isojasmonic acid CoA <-> CoA + 3-Oxo-OPC4-CoA in the cytosol. rxn07689 (EC 2.3.1.16), encoded by Cyan7425_3064 or Cyan7425_4054.
- NAD + 3-Hydroxy-OPC4-CoA <-> NADH + H+ + 3-Oxo-OPC4-CoA in the cytosol. rxn07688 (EC 1.1.1.35), encoded by Cyan7425_3065.
- 3-Hydroxy-OPC8-CoA <-> H2O + trans-2-Enoyl-OPC8-CoA in the cytosol. rxn07679 (EC 4.2.1.17), encoded by Cyan7425_3065.
- 3-Hydroxy-OPC6-CoA <-> H2O + trans-2-Enoyl-OPC6-CoA in the cytosol. rxn07683 (EC 4.2.1.17), encoded by Cyan7425_3065.
- 3-Hydroxy-OPC4-CoA <-> H2O + trans-2-Enoyl-OPC4-CoA in the cytosol. rxn07687 (EC 4.2.1.17), encoded by Cyan7425_3065.

Genes: Cyan7425_3064, Cyan7425_4054, Cyan7425_3065